Pathway: staphyloxanthin biosynthesis
Organism: Staphylococcus aureus (strain MRSA252)

Class: Carotenoid biosynthesis

Sub-pathway: staphyloxanthin from farnesyl diphosphate
Step 2 of 5: 4,4'-diapophytoene desaturase (4,4'-diaponeurosporene-forming), gene crtN (SAR2642), UniProt Q6GDN7, EC 1.3.8.-
  15-cis-4,4'-diapophytoene + 3 FAD + 3 H(+) = all-trans-4,4'-diaponeurosporene + 3 FADH2 [RHEA:42800]
  Evidence for the pathway: by similarity
Step 3 of 5: 4,4'-diaponeurosporene oxygenase, gene crtP (SAR2646), UniProt Q6GDN5, EC 1.14.99.-
  all-trans-4,4'-diaponeurosporene + 2 AH2 + 2 O2 = 4,4'-diaponeurosporenal + 2 A + 3 H2O [RHEA:56104]
  Cofactors: FAD
  Function: Involved in the biosynthesis of the yellow-orange carotenoid staphyloxanthin, which plays a role in the virulence via its protective function against oxidative stress. Catalyzes the oxidation of the terminal methyl side group of 4,4'-diaponeurosporene to form 4,4'-diaponeurosporen-4-al.
  Evidence for the pathway: by similarity
Step 4 of 5: 4,4'-diaponeurosporenoate glycosyltransferase, gene crtQ (SAR2645), UniProt Q6GDN6, EC 2.4.1.-
  Location: Cell membrane; Multi-pass membrane protein
  Function: Catalyzes the glycosylation of 4,4'-diaponeurosporenoate, i.e. the esterification of glucose at the C1'' position with the carboxyl group of 4,4'-diaponeurosporenic acid, to form glycosyl-4,4'-diaponeurosporenoate. This is a step in the biosynthesis of staphyloxanthin, an orange pigment present in most staphylococci strains (By similarity).
Step 5 of 5: Glycosyl-4,4'-diaponeurosporenoate acyltransferase, gene crtO (SAR2647), UniProt Q6GDN4, EC 2.3.1.-
  Location: Cell membrane; Single-pass membrane protein
  Function: Catalyzes the acylation of glycosyl-4,4'-diaponeurosporenoate, i.e. the esterification of glucose at the C6'' position with the carboxyl group of the C(15) fatty acid 12-methyltetradecanoic acid, to yield staphyloxanthin. This is the last step in the biosynthesis of this orange pigment, present in most staphylococci strains (By similarity).
